Possible Homo sapiens genes, matched automatically to the figure's text: ACE2, ATR, ADAM17, TMPRSS2

Caption: Role of ACE2 (angiotensin-converting enzyme 2) in the pathogenesis of coronavirus disease 2019 and the inflammatory response. ACE2-mediated cardiovascular protection is lost following endocytosis of the enzyme along with severe acute respiratory syndrome-coronavirus (SARS-CoV-2) viral particles. Ang II (angiotensin II) levels elevate with increased activity of angiotensin 1 receptors (AT1R) at the cost of ACE2/Ang 1–7 driven pathways leading to adverse fibrosis, hypertrophy, increased reactive oxygen species (ROS), vasoconstriction, and gut dysbiosis. ADAM17 (a disintegrin and metalloproteinase 17)-mediated proteolytic cleavage of ACE2 is upregulated by endocytosed SARS-CoV-2 spike proteins. Activation of the AT1R by elevated Ang II levels also further increases ADAM17 activity. ADAM17 correspondingly also cleaves its primary substrate releasing soluble TNF-α (tumor necrosis factor-α) into the extracellular region where it has auto- and paracrine functionality. TNF-α activation of its tumor necrosis factor receptor (TNFR) represents a third pathway elevating ADAM17 activity. TNF-α along with systemic cytokines released due to SARS-CoV-2 infection and in conjunction with comorbidities such as diabetes mellitus and hypertension can lead to a cytokine storm. TMPRSS2 indicates transmembrane protease serine 2.
Paper: Angiotensin-Converting Enzyme 2: SARS-CoV-2 Receptor and Regulator of the Renin-Angiotensin System. Mahmoud Gheblawi, et al. Circ Res. 2020 May 8;126(10):10.1161/CIRCRESAHA.120.317015. PMC7188049, F3
Pathway figure: Role of ACE2 (angiotensin-converting enzyme 2) in the pathogenesis of coronavirus disease 2019 and the inflammatory response
